SLM1 (SGD:S000001367)
GO-CAM causal activity model. Organism: Saccharomyces cerevisiae S288C.

Annotated activities:
- SLM1 acts in actin filament bundle assembly [PMID 15689497]
- SLM1 acts in endosomal transport [PMID 21451250]
- SLM1 acts in TOR signaling [PMID 15689497]
- SLM1 acts in establishment or maintenance of actin cytoskeleton polarity [PMID 15689497]
- SLM1 acts in protein localization to plasma membrane (input YPK1) [PMID 22307609]
- SLM1 acts in actin cytoskeleton organization [PMID 15689497]
- SLM1 acts in regulation of cell growth [PMID 15689497]
- SLM1 acts in eisosome assembly [PMID 21451250]
- SLM1 has phosphatidylinositol-4,5-bisphosphate binding [PMID 21119626]
- SLM1 has sphingolipid binding [PMID 21119626]
Other statements:
- SLM1 (located in cytoplasm) [PMID 14562095]
- SLM1 (located in mitochondrion) [PMID 14576278]
- SLM1 (located in plasma membrane) [PMID 15689497]